cux2b (ZFIN:ZDB-GENE-081104-176)
Organism: Danio rerio
Type: Gene Ontology causal activity model

Annotated activities:
- cux2b acts causally upstream of or within retina development in camera-type eye [mutant phenotype: PMID 30924555]
- cux2b acts causally upstream of or within glial cell development [mutant phenotype: PMID 30924555]